MNXR199513: reaction in the MetaNetX namespace

Reaction: 4-(1-methylpyrrolidin-2-yl)-3-oxobutanoate + a reduced flavin + O2 = 4-[1-methyl-2-(5-hydroxy)pyrrolidinyl]-3-oxobutanoate + an oxidized flavin + H2O
Not balanced or not checked.
Compounds:
- 4-(1-methylpyrrolidin-2-yl)-3-oxobutanoate (MNXM10153; chebi:234325), C9H15NO3, charge 0, SMILES C[NH+]1CCCC1CC(=O)CC(=O)[O-]
- a reduced flavin (MNXM728238; chebi:62787), C12H11N4O2*, charge 0, SMILES [*]N1C2=CC(C)=C(C)C=C2NC2=C1NC(=O)NC2=O
- O2 (MNXM735438; chebi:15379), O2, charge 0, SMILES O=O
- 4-[1-methyl-2-(5-hydroxy)pyrrolidinyl]-3-oxobutanoate (MNXM1559581; metacycM:CPD-25212), C9H15NO4, charge 0, SMILES C[NH+]1C(O)CCC1CC(=O)CC(=O)[O-]
- an oxidized flavin (MNXM729100; chebi:60531), C12H8N4O2*, charge -1, SMILES [*]N1C2=CC(C)=C(C)C=C2N=C2C(=O)[N-]C(=O)N=C21
- H2O (WATER; mnx:WATER), H2O, charge 0, SMILES [H]O[H]

The same reaction in each source database:
- MetaCyc RXN-22761: 4-(1-methyl-2-pyrrolidinyl)-3-oxobutanoate + dioxygen + a reduced [NADPH-hemoprotein reductase] => 4-[1-methyl-2-(5-hydroxy)pyrrolidinyl]-3-oxobutanoate + an oxidized [NADPH-hemoprotein reductase] + H2O
